The Cox19 Assembly Protein (Cox19) Family (TC 8.A.239)

Transporter Classification Database family. Class 8: Accessory Factors Involved in Transport; subclass 8.A: Auxiliary transport proteins.

The Cox19 Assembly Protein (Cox19) Family

Copper (Cu) plays an important role in the progression of tumor diseases. Metastasis associated with colon cancer protein 1 (MACC1) promotes the transcription and expression of various tumor-related genes. Cytochrome c oxidase (COX) 19, present in the cytoplasm and intermembrane space of mitochondria, may transport Cu within the mitochondria. The mechanism through which MACC1 initiates the transcription and expression of COX19, and promotes malignant behavior in tumor cells is of interest (Gao et al. 2024). The expression of the MACC1 and COX19 genes in tumors and normal tissues has been measured. RNA-chromatin immunoprecipitation was used to detect the transcriptional initiation of COX19 by MACC1. The effects of MACC1 and COX19 on mitochondrial activity were determined using an ATP assay kit and Cytochrome c Oxidase Assay Kit. A Cell Counting Kit-8 kit was used to detect the effect of high-dose Cu or overexpression of MACC1 and COX19 on tumor cell proliferation.

Cu enhanced the proliferation, invasion, and migration and inhibited apoptosis of SW480 cells. MACC1 was highly expressed in colorectal cancer tissues and activated the expression of COX19 by binding to the promoter region of COX19. The overexpression of COX19 increased mitochondrial Cu content and enhanced the activity of mitochondrial COX and ATP content, but inhibited apoptosis, promoted tumor growth of mice. This indicated that COX19 functions as a target gene of MACC1 and regulates mitochondrial activity while promoting the progression of colorectal cancer. MACC1/COX19 may provide a novel therapeutic target for colorectal cancer (Gao et al. 2024).